Curated model of A. baumannii AB5075 (BioModels MODEL2406250009): Tetracycline biosynthesis
Organism: Acinetobacter baumannii AB5075
1 reaction and 4 genes.
The model assigns no subsystems; reactions are grouped by the KEGG pathway of their KEGG reaction, so a group may be only a fragment of its pathway.

1. Acetyl-CoA carboxylase, EC 6.4.1.2
   Acetyl-CoA + ATP + Bicarbonate -> ADP + H+ + Malonyl-CoA + Phosphate  (cytosol)
   Genes: (ABUW_1697 and ABUW_1696 and ABUW_3274) or ABUW_3274 or (ABUW_1696 and ABUW_0623 and ABUW_3274) or (ABUW_1697 and ABUW_0623 and ABUW_1696 and ABUW_3274)
   Rhea 11308, 11309; KEGG R00742; MetaNetX MNXR95219